The phosphatidylinositol-3-kinase (PI3K) pathway
The Role of PI3K Isoforms in Regulating Bone Marrow Microenvironment Signaling Focusing on Acute Myeloid Leukemia and Multiple Myeloma. Rachel E. Piddock, et al. Cancers (Basel). 2017 Apr;9(4):29. PMC5406704, F1

Schematic representation of the phosphatidylinositol-3-kinase (PI3K) pathway. PI3K is phosphorylated via receptor tyrosine kinases (RTKs) and G-protein coupled receptors (GCPRs) located in the cell surface membrane. This causes activation of AKT and its downstream targets, resulting in increased cell survival and migration.

Candidate Homo sapiens genes, from OCR of the figure and alias matching: CXCR4, PDK1, PTEN, BAX, MTOR
